Text mining of the figure suggests these Homo sapiens genes: HDAC2, FBXW7, DROSHA, BRCA1, DICER1, KHSRP, ATM, MAPK1, MAPK3

Caption: (A) DNA damage-induced miRNA biogenesis. DNA damage activates a signaling cascade which activates the processing of miRNA precursors. DNA-damage induced ATM phosphorylates KSRP and enhances its ability to recruit pri-miRNAs to DROSHA. BRCA1 directly interacts with both pri-miRNAs and the DROSHA complex. Processing by the DROSHA complex allows cytoplasmic export of pre-miRNAs. The MAPK ERK is also phosphorylated after DNA damage. ERK phosphorylates TRBP and phospho-TRBP stabilizes the TRBP-DICER complex to promote pre-miRNAs processing in the cytoplasm. Increased levels of mature miRNAs could play a role in the DNA damage response by (i) decreasing the levels of anti-repair genes (such as the anti-recombinases, Srs2, PARI, RTEL1) (ii) down-regulate DDR proteins through a feedback regulation loop to restore pre-DNA damage levels.(B) DNA damage-induced repression of miRNA transcription. BRCA1 associates with HDAC2 which deacetylates histone H2A and H3 on miR-155 promoter, leading to miR-155 transcriptional repression. Transcriptional repression of miRNAs could contribute to the DDR by allowing increased expression of target proteins that are involved in DNA repair and checkpoint control.(C) miRNAs impacting DSB repair pathway choice. There is inter-play of NHEJ and HR pathways during the course of the cell cycle, and this is critical for cell health. NHEJ is known to be active throughout the cell cycle phases and HR activity is maximum in S phase and gradually decreases over G2 phase, , . In G1, NHEJ is promoted by 53BP1 and H2AX which prevent CtIP-mediated resection of the broken end, . Resection at a DSB impedes NHEJ and allows HR. In S-phase HR is active and BRCA1 is a key player in recruitment of HR proteins to DSBs, thereby excluding NHEJ factors like 53BP1, . CtIP promotes ends resection to allow formation of RPA-coated ssDNA at a DSB, . BRCA2 is the mediator protein that is essential for replacing RPA with RAD51 and the formation of the RAD51-ssDNA nucleoprotein filament. In normal cells, miRNAs maintain optimal expression of DNA repair factors allowing efficient repair of DSBs. However, when miRNAs are aberrantly expressed it disrupts the correct choice of DSB repair pathway. For example, over expression of miRNAs targeting H2AX (indicated by bold arrow) may allow CtIP-mediated resection in G1 preventing NHEJ. HR-mediated repair in G1 is detrimental to cell health as it would lead to the loss of heterozygosity. Conversely, in S-phase over-expression of miRNAs targeting BRCA1 will impede HR and allow factors such as 53BP1 to direct the DSB to the NHEJ-mediated repair pathway, which in turn leads to higher mutation rates and chromosomal instability.
Paper: Charity begins at home: non-coding RNA contributes to DNA repair. Dipanjan Chowdhury, et al. Nat Rev Mol Cell Biol. ;14(3):181-189. PMC3904369, F1a
Pathway figure: Charity begins at home: non-coding RNA contributes to DNA repair
